SAG: pathway-derived functional interactions
Reactome functional interaction network. Organism: Homo sapiens.

SAG inhibits (-) [inhibition] GNAT1, GNB1, GNGT1, GRK4, GRK7, GSK3B, PPEF1.
SAG inhibits (-) and is acted on by [catalysis, inhibition] CSNK1A1, CSNK1D, CSNK1E, CSNK1G2, CSNK1G3.
SAG is functionally linked, without direction, to [same complex, same reaction, shared input] RHO.
SAG is functionally linked, without direction, to [same complex, shared input] CSNK2A2, CSNK2A3.
SAG is functionally linked, without direction, to [same reaction] GRK1, RCVRN.